Caption: Gene enrichment analysis of protein-coding genes co-expressed with DE lncRNAs. Enriched gene-sets are represented as red nodes connected according to their GO/KEGG pathway relations. Color intensity of the node represents the fold enrichment while node size represents number of genes in the gene-set. Enriched terms belonging to metabolic pathways, energy and growth-related mechanisms were predominant.
Paper: Integrated analysis of lncRNA and mRNA expression in rainbow trout families showing variation in muscle growth and fillet quality traits. Ali Ali, et al. Sci Rep. 2018;8:12111. PMC6092380, F7
Pathway figure: Gene enrichment analysis of protein-coding genes co-expressed with DE lncRNAs
